Curated chemical-gene interactions, Comparative Toxicogenomics Database
Organism: Gallus gallus

Effects on cell and tissue processes:
- NTN1 protein inhibits the reaction [Nitroprusside inhibits the reaction [Acetylcholine inhibits the reaction [the compound results in increased vasoconstriction]]], in Aorta, Endothelial Cells (PMID 29059224)
- NTN1 protein inhibits the reaction [Streptozocin inhibits the reaction [Acetylcholine inhibits the reaction [the compound results in increased vasoconstriction]]], in Aorta, Endothelial Cells (PMID 29059224)
- NTN1 protein inhibits the reaction [Streptozocin promotes the reaction [the compound results in increased vasoconstriction]], in Aorta, Endothelial Cells (PMID 29059224)

Compound: Phenylephrine (MeSH D010656)
